Regulation of the estrogen signaling pathway inside the nucleus
Progesterone Resistance in PCOS Endometrium: A Microarray Analysis in Clomiphene Citrate-Treated and Artificial Menstrual Cycles. Ricardo F. Savaris, et al. J Clin Endocrinol Metab. 2011 Jun;96(6):1737-1746. PMC3100753, Fig. 4

Regulation of the estrogen signaling pathway inside the nucleus. The figure displays gene expression of cofactors that modulate the ER + estrogen complex inside the nucleus. The first bar, from left to right, represents the fluorescent expression of a particular gene in MSEn, and the second bar in the graph represents PCOScc. Genes represented in red are up-regulated, and genes represented in green are down-regulated in PCOScc relative to MSEn. These values were obtained from the microarray analysis and exported to IPA. Note that each gene represented in the MSEn has the opposite expression in the PCOScc. The genes represented with a graph bar are those that reached a P < 0.05. Among the coactivators are: glucocorticoid receptor-interacting protein 1 (GRIP1); cAMP-response element binding protein (CBP/p300); thyroid hormone receptor-associated protein complex component (TRAP220); peroxisome proliferator-activated receptor γ coactivator-1 (PGC-1); nuclear receptor coactivator 3 (ACTR); SWItch/Sucrose NonFermentable-related, matrix-associated, actin-dependent regulator of chromatin, subfamily a, member 4 (BRG1); E1A binding protein p300 (p300) and K (lysine) acetyltransferase 2B (PCAF); proline glutamate and leucine rich protein 1 (PELP1); and steroid receptor RNA activator (SRA). Several corepressors regulate the activity of ERα either directly or via inhibiting a coactivator. Examples of direct inhibition include receptor-interacting protein (RIP140), silencing mediator of retinoid and thyroid receptors (SMRT), and nuclear receptor subfamily 0, group B, member 1 (DAX-1). Corepressors of ER that inhibit indirectly include SMRT/HDAC1 associated repressor protein (SHARP) and C-terminal binding protein 2 (CTBP2).

Candidate Homo sapiens genes, from OCR of the figure and alias matching: PELP1, 100187907, CTBP2
